# C1c-C5a:C8y+*-*+S2a:C1c+O1a-C1c+O5a
KEGG reaction class RC02953 (atom-type changes at the reaction centre, the different atoms and the matched atoms)

Substrate-product pairs
  2-Methyl-1-hydroxypropyl-ThPP / [Dihydrolipoyllysine-residue (2-methylpropanoyl)transferase] S-(2-methylpropanoyl)dihydrolipoyllysine
  2-Methyl-1-hydroxybutyl-ThPP / [Dihydrolipoyllysine-residue (2-methylpropanoyl)transferase] S-(2-methylbutanoyl)dihydrolipoyllysine

Reactions
  2-Methyl-1-hydroxypropyl-ThPP + Enzyme N6-(lipoyl)lysine <=> [Dihydrolipoyllysine-residue (2-methylpropanoyl)transferase] S-(2-methylpropanoyl)dihydrolipoyllysine + Thiamin diphosphate (R07600)
  2-Methyl-1-hydroxybutyl-ThPP + Enzyme N6-(lipoyl)lysine <=> [Dihydrolipoyllysine-residue (2-methylpropanoyl)transferase] S-(2-methylbutanoyl)dihydrolipoyllysine + Thiamin diphosphate (R07604)

Pathways
  Valine, leucine and isoleucine degradation (rn00280)

Orthologs
  2-oxoisovalerate dehydrogenase E1 component subunit alpha [EC:1.2.4.4] (K00166)
  2-oxoisovalerate dehydrogenase E1 component subunit beta [EC:1.2.4.4] (K00167)
  2-oxoisovalerate dehydrogenase E1 component [EC:1.2.4.4] (K11381)
